N-decarbomethoxyllated JW062
Aedes aegypti, Comparative Toxicogenomics Database, MeSH C510261

Interactions in context:
- PARA protein affects the susceptibility to N-decarbomethoxyllated JW062 (PMID 29064635)
